pathway: Glycosaminoglycan degradation

ModelSEED model template for human. Each reaction is followed by the functional roles that bring it into a model.

H2O + (Gal)3(GlcNAc)2(S)2 <=> Galactose + (Gal)2(GlcNAc)2(S)2 (rxn31532; gapfilling)
H2O + (Gal)2(GlcNAc)2(S)2 <=> N-Acetyl-D-chondrosamine + (Gal)2(GlcNAc)1(S)1 (rxn31534; gapfilling)
H2O + (Gal)2(GlcNAc)2(S)1 <=> N-Acetyl-D-chondrosamine + (Gal)2(GlcNAc)1(S)1 (rxn31533; gapfilling)
Acetyl-CoA + (GlcA)2(GlcN)1(GlcNAc)1(S)2 <=> CoA + (GlcA)2(GlcNAc)2(S)2 (rxn31535; gapfilling)
H2O + (GlcA)2(GlcNAc)2(S)2 <=> N-Acetyl-D-glucosamine + (GlcA)2(GlcNAc)1(S)2 (rxn31536; gapfilling)